Interaction network of cancer cells and their microenvironment associated with the EMT process
The integrated pathway of TGFβ/Snail with TNFα/NFκB may facilitate the tumor-stroma interaction in the EMT process and colorectal cancer prognosis. Hui Li, et al. Sci Rep. 2017;7:4915. PMC5501852, F6

The interaction network of cancer cells and their microenvironment associated with the EMT process. Genes mapped on the network were obtained from differentially expressed genes in the tumor buds and the microenvironment. The image was drawn with yEd graph editor (http://www.yworks.com/en/products/yfiles/yed/).

Possible Homo sapiens genes, matched automatically to the figure's text: DCN, THBS2, TM4SF4, INHBA, BMP7, SHH, LTBP1, IGF2, CAV1, CAV2, TNF, FN1, BMPER, PTCH1, PDGFA, TGFB1, TGFA, EGF, KITLG, HGF, SMURF2, SMAD4, SMO, SFRP1, EGFR, SMAD7, SMAD6, SMAD2, SMAD3, ERBB2, KIT, FUS, ARHGAP5, GSK3B, TLR4, SRC, LGALS1, CTNNB1, RHOA, CRK, BGN, RUNX1T1, STAT3, PTPRM, CDC42, KRAS, PTPRF, MTOR, PARD6A, WAS, SERPINB5, SNAI1, CRB3, MMP1, TWIST1, JUN, CDH1
